Pathway figure: Regulatory pathways of ferroptosis
Paper: Ferroptosis: a cell death connecting oxidative stress, inflammation and cardiovascular diseases. Yi Yu, et al. Cell Death Discov. 2021;7:193. PMC8313570, F1
Candidate Homo sapiens genes, from OCR of the figure and alias matching: POR, GSS, GPX4, GLS
Candidate Mus musculus genes, from OCR of the figure and alias matching: Por, Gss, Gpx4, Gls

Caption: Ferroptosis is triggered by the excessive lipid peroxidation (LPO). Cysteine and reduced glutathione (GSH) availability are regulated by cystine-glutamate antiporter system Xc– or the transsulfuration pathway. The transsulfuration pathway is a metabolic pathway for the production of cysteine (Cys)-containing amino acids and the synthesis of GSH through the interconversion of cysteine and homocysteine. Glutamine can be transported into intracellular places by SLC1A5 transporter, and then converted into glutamate by glutaminase (GLS) to affect the GSH availability. GSH is a key cofactor of GPX4 for clearing lipid peroxides. The suppression of system Xc− by erastin or GPX4 activity by RSL3, which ultimately leads to cell ferroptosis. On the one hand, the peroxidation of PUFAs and excess irons is considered to be an important contributor. Iron uptake via the transferrin receptor-like TFR1 or degradation of ferritin iron stores enhances the labile iron pool, thereby cells are susceptible to ferroptosis via lipid hydroperoxides generation from the Fenton-like reaction. In addition, the mevalonate pathway is also involved in ferroptosis process by generating a series of biomolecules with potential anti-ferroptotic activity such as squalene, coenzyme Q10 (CoQ10), isopentenyl- pyrophosphate (IPP), and farnesyl pyrophosphate (FPP), which in part influences the ferroptosis occurrences. POR cytochrome P450 oxidoreductase, LOX lipoxygenase.
